Type: protein
Organism: Homo sapiens

Curated causal relations that act on it:
1. APP (Amyloid-beta precursor protein) up-regulates [this protein] (indirect).
  Evidence (PMID 16446437; Homo sapiens, neuron): These results suggest a direct relationship between app proteolytic processing, but not amyloid-_, in gsk-3_ activation and tau phosphorylation in human neurons.
2. CAPN1 (Calpain-1 catalytic subunit) up-regulates the activity of [this protein] by cleavage.
  Evidence (PMID 25969760; Homo sapiens, Alzheimer disease specific cell type): Thus, it has been shown that calpain cleaves the inhibitory domain of GSK3 generating two fragments of 40 and 30 kDa. This cleavage enhanced activity of the kinase
3. CAPN2 (Calpain-2 catalytic subunit) up-regulates the activity of [this protein] by cleavage.
  Evidence (PMID 25969760; Homo sapiens): Thus, it has been shown that calpain cleaves the inhibitory domain of GSK3 generating two fragments of 40 and 30 kDa. This cleavage enhanced activity of the kinase
4. CAPN3 (Calpain-3) up-regulates the activity of [this protein] by cleavage.
  Evidence (PMID 25969760; Homo sapiens): Thus, it has been shown that calpain cleaves the inhibitory domain of GSK3 generating two fragments of 40 and 30 kDa. This cleavage enhanced activity of the kinase
5. [this protein] ([this protein]) up-regulates [this protein] by phosphorylation at Tyr279 (RGEPNVSyICSRYYR).
  Evidence (PMID 18701488; Homo sapiens, glioblastoma cell): [this protein] is activated by phosphorylation at tyr-279.
6. CHIR 99021 (chemical) down-regulates [this protein] by chemical inhibition.
  Evidence (Other; Homo sapiens; Selleck)
7. CHIR-98014 (chemical) down-regulates [this protein] by chemical inhibition.
  Evidence (Other; Homo sapiens; Selleck)
8. SB 415286 (chemical) down-regulates [this protein] by chemical inhibition.
  Evidence (Other; Homo sapiens; Selleck)
9. AKT (protein family: AKT1, AKT2, AKT3) down-regulates [this protein] by phosphorylation at Ser21 (SGRARTSsFAEPGGG).
  Evidence (PMID 11035810; Homo sapiens): In response to insulin, [this protein] inhibited by phosphorylation at ser-21 by pkb/akt1;phosphorylation at this site causes a conformational change, preventing access of substrates to the active site.
10. AKT1 (RAC-alpha serine/threonine-protein kinase) down-regulates [this protein] by phosphorylation at Ser21 (SGRARTSsFAEPGGG).
  Evidence (PMID 11035810; Homo sapiens): In response to insulin, [this protein] inhibited by phosphorylation at ser-21 by pkb/akt1;phosphorylation at this site causes a conformational change, preventing access of substrates to the active site.
11. AKT2 (RAC-beta serine/threonine-protein kinase) down-regulates [this protein] by phosphorylation.
  Evidence (PMID 16023596; Homo sapiens): Activated pi3k/akt pathway results in inhibitory phosphorylation of gsk3
12. CAMK2B (Calcium/calmodulin-dependent protein kinase type II subunit beta) down-regulates [this protein] by phosphorylation at Ser21 (SGRARTSsFAEPGGG).
  Evidence (PMID 20841359; Homo sapiens, neuron): Inhibitory phosphorylation of gsk-3 by camkii couples depolarization to neuronal survival.
13. PRKACA (cAMP-dependent protein kinase catalytic subunit alpha) down-regulates [this protein] by phosphorylation at Ser21 (SGRARTSsFAEPGGG).
  Evidence (PMID 11035810; Homo sapiens): Phosphorylation of ser21 and inactivation of glycogen synthase kinase 3 by protein kinase a.
14. PRKCA (Protein kinase C alpha type) down-regulates [this protein] by phosphorylation at Ser21 (SGRARTSsFAEPGGG).
  Evidence (PMID 11884598; Homo sapiens): Convergence of multiple signaling cascades at glycogen synthase kinase 3: edg receptor-mediated phosphorylation and inactivation by lysophosphatidic acid through a protein kinase c-dependent intracellular pathway.
15. PRKCB (Protein kinase C beta type) down-regulates [this protein] by phosphorylation at Ser21 (SGRARTSsFAEPGGG).
  Evidence (PMID 11884598; Homo sapiens): Convergence of multiple signaling cascades at glycogen synthase kinase 3: edg receptor-mediated phosphorylation and inactivation by lysophosphatidic acid through a protein kinase c-dependent intracellular pathway.
16. PRKCD (Protein kinase C delta type) down-regulates [this protein] by phosphorylation at Ser21 (SGRARTSsFAEPGGG).
  Evidence (PMID 11884598; Homo sapiens): Convergence of multiple signaling cascades at glycogen synthase kinase 3: edg receptor-mediated phosphorylation and inactivation by lysophosphatidic acid through a protein kinase c-dependent intracellular pathway.
17. PRKCG (Protein kinase C gamma type) down-regulates [this protein] by phosphorylation at Ser21 (SGRARTSsFAEPGGG).
  Evidence (PMID 11884598; Homo sapiens): Convergence of multiple signaling cascades at glycogen synthase kinase 3: edg receptor-mediated phosphorylation and inactivation by lysophosphatidic acid through a protein kinase c-dependent intracellular pathway.
18. PRKCH (Protein kinase C eta type) down-regulates [this protein] by phosphorylation at Ser21 (SGRARTSsFAEPGGG).
  Evidence (PMID 11884598; Homo sapiens): Furthermore, several pkc isotypes phosphorylate gsk-3 in vitro and in vivo. in the presence of atp, several isoforms (?, ___, _, ?, And of pkc phosphorylated both gsk-3? At ser 21 and gsk-3_ at ser 9
19. RPS6KA3 (Ribosomal protein S6 kinase alpha-3) down-regulates the activity of [this protein] by phosphorylation at Ser21 (SGRARTSsFAEPGGG).
  Evidence (PMID 11583116; Homo sapiens, neutrophil): P90-rsk and akt may promote rapid phosphorylation/inactivation of glycogen synthase kinase 3 in chemoattractant-stimulated neutrophils. These reactions were monitored with a phosphospecific antibody that only recognized the alpha- or beta-isoforms of GSK-3 when these proteins were phosphorylated on serine residues 21 and 9, respectively.
20. SGK3 (Serine/threonine-protein kinase Sgk3) down-regulates the activity of [this protein] by phosphorylation at Ser21 (SGRARTSsFAEPGGG).
  Evidence (PMID 16543730; Homo sapiens, HEK-293 cell): Phosphorylation of GSK3 by PKB or SGK1 inhibits GSK3 activity estern blotting using an antibody specific for the PKB/SGK1 consensus phosphorylation site in [this protein]/beta (serine 21 and 9 respectively) revealed an increase in [this protein]/beta phosphorylation in human embryonic kidney 293 (HEK293) cells overexpressing wild type SGK1, constitutively active SGK1, but not catalytically inactive SGK1. The effect of SGK1 was mimicked by PKB and SGK3.

Regulated entity: GSK3A
Identifier: P49840
Protein name: Glycogen synthase kinase-3 alpha